A KEGG ortholog group

Functional classification:
- KEGG Orthology (KO) > Brite Hierarchies > Protein families: genetic information processing > Ubiquitin system
- Ubiquitin system > Ubiquitin ligases (E3) > Multi subunit Ring-finger type E3 > SCF complex > Target recognizing subunit (F-box)

Name of this ortholog: F-box protein 3
KEGG ortholog K10290
Symbol: FBXO3

Genes in model organisms:
- Homo sapiens (human): FBXO3
- Mus musculus (house mouse): Fbxo3
- Arabidopsis thaliana (thale cress): SKIP16
- Rattus norvegicus (rat): Fbxo3
- Danio rerio (zebrafish): fbxo3
- Oryza sativa japonica (Japanese rice): 4350241, 4350244

References:
- Shima Y et al. PML activates transcription by protecting HIPK2 and p300 from SCFFbx3-mediated degradation. Mol Cell Biol 28:7126-38 (2008) PMID:18809579
